Pathway figure: Genes and mechanisms of sex determination
Paper: Testicular differentiation in 46,XX DSD: an overview of genetic causes. Maria Tereza Martins Ferrari, et al. Front Endocrinol (Lausanne). 2024;15(NA). PMC11076692, F1
Automatic matches of the figure's words to Homo sapiens gene names (unchecked): GATA4, CBX2, EMX2, LHX9, WT1, NR2F2, SRY, NR5A1, SOX9, FGFR2, FGF9, DMRT1, SOX10, CTNNB1, FOXL2

Caption: Genes and mechanisms of sex determination. The proliferation of cells from the mesonephros and coelomic epithelium leads to the formation of an undifferentiated and bipotential gonad. This process is regulated by several factors, including GATA4, EMX2, CBX2, LHX9, and WT1. These factors, in turn, regulate NR5A1, SIX1, SIX4, TCF21, and members of the IGF family, leading to the formation of an undifferentiated gonad. The process continues until the fate of the gonad is established, resulting in the formation of either an ovary or a testis. Ovarian differentiation. In the XX fetuses (absence of SRY), the expression of SOX9 remains low and other factors such as NR0B1, FOXL2, WNT4, and RSPO1 become dominant. The upregulation of WNT4 and RSPO1 leads to the activation of the canonical WNT signaling pathway, which in turn upregulates and stabilizes β-catenin. The activation of the WNT/β-catenin pathway plays a crucial role in the differentiation of the female gonad. NR2F2 has a role in maintaining a multipotent state in early supporting gonadal cells, which seems to be necessary for commitment to ovarian development. After birth, FOXL2 continues to suppress male-specific factors, including SOX9 and DMRT1. Testicular differentiation. In XY fetuses, the expression of SRY is triggered by MAP3K4, GATA4, WT1, and NR5A1. The presence of SRY and NR5A1 initiates the expression of SOX9, which leads to the differentiation of pre-Sertoli cells and subsequent Sertoli cells. Other members of the SOX family are also upregulated. SOX9 expression is maintained through positive feedback loops involving FGF9 and PGD2, as well as the regulation from WT1 and NR5A1. The increased expression of SOX9 prevails over NR0B1, FOXL2, WNT4, and RSPO1, promoting testicular differentiation. After birth, DMRT1 suppresses the female-specific factor FOXL2. These interactions between the male and female pathways remain essential throughout adulthood to maintain the gonadal identity
